Pathway: L-methionine biosynthesis via de novo pathway
Organism: Chromohalobacter israelensis (strain ATCC BAA-138 / DSM 3043 / CIP 106854 / NCIMB 13768 / 1H11) (Chromohalobacter salexigens)

Class: Amino-acid biosynthesis

Sub-pathway: L-methionine from L-homocysteine (MetE route)
Step 1 of 1: 5-methyltetrahydropteroyltriglutamate--homocysteine methyltransferase, gene metE (Csal_0672), UniProt Q1QZS5, EC 2.1.1.14
  5-methyltetrahydropteroyltri-L-glutamate + L-homocysteine = tetrahydropteroyltri-L-glutamate + L-methionine [RHEA:21196]
  Cofactors: Zn(2+)
  Function: Catalyzes the transfer of a methyl group from 5-methyltetrahydrofolate to homocysteine resulting in methionine formation.
  Evidence for the pathway: by sequence model
